Monobactam biosynthesis in Corynebacterium striatum
Subsystem of iCstr1197FB23 (BioModels MODEL2304270003), a genome-scale metabolic model of Corynebacterium striatum. It holds 2 reactions and 3 genes.

reaction | equation | compartment | EC | gene rule | PMID
Aspartate kinase | L-Aspartate + ATP <=> 4-Phospho-L-aspartate + ADP | default | 2.7.2.4 | I6J27_02055 | -
Sulfate adenylyltransferase | ATP + H+ + Sulfate => Adenosine 5'-phosphosulfate + Diphosphate | default | 2.7.7.4 | I6J27_04510 and I6J27_04515 | -

Genes: I6J27_02055, I6J27_04510, I6J27_04515